# C1y-C8x:O2x-*:C1y+C2x-C8x+C8x; C1y-C8x:O2x-*:C1y+C8y-C8x+C8y
KEGG reaction class RC01445 (atom-type changes at the reaction centre, the different atoms and the matched atoms)

## Substrate-product pairs
  Naphthalene / (1R,2S)-Naphthalene 1,2-oxide
  Naphthalene / (1S,2R)-Naphthalene 1,2-oxide
  Benzo[a]pyrene / Benzo[a]pyrene-9,10-oxide
  Benzo[a]pyrene / Benzo[a]pyrene-7,8-oxide
  Phenanthrene / Phenanthrene-1,2-oxide
  1-Nitronaphthalene / 1-Nitronaphthalene-5,6-oxide
  1-Nitronaphthalene / 1-Nitronaphthalene-7,8-oxide
  Pyrene / Pyrene-1,2-oxide
  1-Hydroxypyrene / 1-Hydroxypyrene-6,7-oxide
  1-Hydroxypyrene / 1-Hydroxypyrene-7,8-oxide
  1-Methoxypyrene / 1-Methoxypyrene-6,7-oxide
  7,12-Dimethylbenz[a]anthracene / 1a,11b-Dihydro-4,9-dimethylbenz[a]anthra[3,4-b]oxirene

## Reactions
  Phenanthrene + Oxygen + NADH + H+ <=> Phenanthrene-1,2-oxide + H2O + NAD+ (R05654)
  Naphthalene + NADPH + Oxygen + H+ <=> (1R,2S)-Naphthalene 1,2-oxide + NADP+ + H2O (R07000)
  Naphthalene + NADPH + Oxygen + H+ <=> (1S,2R)-Naphthalene 1,2-oxide + NADP+ + H2O (R07001)
  1-Nitronaphthalene + NADPH + Oxygen + H+ <=> 1-Nitronaphthalene-7,8-oxide + NADP+ + H2O (R07021)
  1-Nitronaphthalene + NADPH + Oxygen + H+ <=> 1-Nitronaphthalene-5,6-oxide + NADP+ + H2O (R07022)
  Benzo[a]pyrene + NADPH + Oxygen + H+ <=> Benzo[a]pyrene-9,10-oxide + NADP+ + H2O (R07079)
  Benzo[a]pyrene + NADPH + Oxygen + H+ <=> Benzo[a]pyrene-7,8-oxide + NADP+ + H2O (R07080)
  Pyrene + Oxygen <=> Pyrene-1,2-oxide + H2O (R09169)
  1-Hydroxypyrene + Oxygen <=> 1-Hydroxypyrene-6,7-oxide + H2O (R09171)
  1-Hydroxypyrene + Oxygen <=> 1-Hydroxypyrene-7,8-oxide + H2O (R09174)
  1-Methoxypyrene + Oxygen <=> 1-Methoxypyrene-6,7-oxide + H2O (R09178)
  7,12-Dimethylbenz[a]anthracene + Oxygen + NADPH + H+ <=> 1a,11b-Dihydro-4,9-dimethylbenz[a]anthra[3,4-b]oxirene + H2O + NADP+ (R09416)

## Pathways
  Polycyclic aromatic hydrocarbon degradation (rn00624)
  Metabolism of xenobiotics by cytochrome P450 (rn00980)
  Microbial metabolism in diverse environments (rn01120)

## Orthologs
  cytochrome P450 family 1 subfamily A1 [EC:1.14.14.1] (K07408)
  cytochrome P450 family 1 subfamily A2 [EC:1.14.14.1] (K07409)
  cytochrome P450 family 1 subfamily B1 [EC:1.14.14.1] (K07410)
  cytochrome P450 family 2 subfamily B [EC:1.14.14.1] (K07412)
  cytochrome P450 family 2 subfamily E1 [EC:1.14.14.-] (K07415)
  cytochrome P450 family 2 subfamily F [EC:1.14.14.1] (K07416)
  cytochrome P450 family 2 subfamily S1 [EC:1.14.14.1] (K07420)
  cytochrome P450 family 2 subfamily A6 [EC:1.14.14.-] (K17683)
  cytochrome P450 family 3 subfamily A4 [EC:1.14.13.32 1.14.14.55 1.14.14.56 1.14.14.57 1.14.14.73 1.14.14.-] (K17689)
  cytochrome P450 family 2 subfamily B6 [EC:1.14.14.-] (K17709)
  cytochrome P450 family 2 subfamily C9 [EC:1.14.14.51 1.14.14.52 1.14.14.53 1.14.14.-] (K17719)
